CCR1: pathway-derived functional interactions
Reactome functional interaction network. Organism: Homo sapiens.

CCR1 acts on [activation] GRK6.
CCR1 is acted on by [expression control] CTCF, RAD21.
CCR1 is functionally linked, without direction, to [same complex, shared input] CCL16, CCL18, CCL20, CCL21, CCL26, CCL27, CX3CL1, GNAI1, GNAI2, GNAI3, GNAT3, GNB1, GNG2.
CCR1 is functionally linked, without direction, to [same complex] CCL4, GNA15, GNB3, GNG10, GNG12, GNG3, GNG4, GNG5, GNG7, GNG8.
CCR1 is inhibited by (-) [inhibition] GPSM1, GPSM3.